Gene list: SPHINGOLIPID_BIOSYNTHESIS_
Species: Arabidopsis thaliana
Database: PlantGSEA
Description: sphingolipid biosynthesis (plants)
Collection: other

Genes (19):
ACD5, AT3G48790, AtIPCS2, CYP86A8, CYP94C1, CYP96A10, CYP96A14P, CYP96A15, DES-1-LIKE, FAH1, FAH2, LCB1, LCB2, SBH1, SBH2, SLD1, SPHK1, SPP1, SPT1
